2,3-Dihydroxynaphthalene (cpd14932) in ModelSEED biochemistry

formula C10H8O2, charge 0, mass 160.0; SMILES Oc1cc2ccccc2cc1O; InChIKey JRNGUTKWMSBIBF-UHFFFAOYSA-N

KEGG C16213

Consumed in:
- 2,3-Dihydroxynaphthalene => SALC (rxn07509)
- 2,3-Dihydroxynaphthalene => 3-Hydroxy-2-naphthoate (rxn07510)